Core signaling pathways in skin stem cell niche
Double-sided niche regulation in skin stem cell and cancer: mechanisms and clinical applications. Trang Thao Quoc Pham, et al. Mol Cancer. 2025;24(NA). PMC12093937, F2

Core signaling pathways in skin stem cell niche. The schematic diagram emphasizes the core signaling pathways, demonstrating their role in orchestrating the physiological development of skin stem cells. Notably, Notch signaling promotes epidermal differentiation while also exerting negative control on Wnt and Shh signaling pathways to prevent unregulated epidermal proliferation. Under normal circumstances, the activity of YAP/TAZ is constrained by the Hippo pathway, accompanied by adherens junctions, which enhance the formation of the 14–3-3-YAP complex, leading to proteasomal degradation of YAP. Furthermore, α-catenin in adherens junctions binds to β-catenin, impeding its nuclear translocation of β-catenin, consequently inhibiting skin stem cell differentiation and maintaining the skin stem cell compartment. SMO, smoothened; PTCH, Patched; Gli, Glioma-associated oncogene homolog; NICD, Notch intracellular domain; TCF/LEF, T-cell factor/lymphoid enhancer-binding factor; LATS1/2, Large tumor suppressor 1 and 2; MST1/2, Mammalian sterile20-like 1 and 2; YAP/TAZ, Yes-associated protein/Transcriptional coactivator with PDZ-binding motif; TEAD, TEA domain transcription factor; FAK, Focal adhesion kinase; ECM, Extracellular matrix; PI3K/AKT/mTOR, Phosphoinositide 3-kinase/AKT/Mammalian target of rapamycin; JAK/STAT3, Signal transducer and activator of transcription 3. Some figure components were created in BioRender. Pham, Q. (2025) https://BioRender.com/z83f047

Text mining of the figure suggests these Homo sapiens genes: CTNNB1, GLI2, LATS2, LATS1, APC, MST1, SAV1, CDH1, SHH, SRC, STAT3, MTOR
